Exendin-2-long (UniProt C6EVG2, HMDBP14611)

Organism: Heloderma suspectum cinctum
Specific function: Has vasoactive intestinal peptide(VIP)/secretin-like biological activity. Interacts with rat and human VIP receptors 1 (VIPR1) and 2 (VIPR2), with the highest affinity for the human VIPR2. Induces hypotension that is mediated by relaxation of cardiac smooth muscle.
Domains: Hormone_2 (PF00123)

Gene Ontology
Biological process: regulation of blood pressure
Cellular component: extracellular region
Molecular function: hormone activity; toxin activity

References
PMID 19837656, PMID 9928018, PMID 15003357